Triamcinolone
Homo sapiens, Comparative Toxicogenomics Database, MeSH D014221

Triamcinolone results in increased activity of protein:
- NR3C1, NR3C2 (PMID 15362971)
- CASP9 (PMID 11734450)

Triamcinolone results in decreased expression of protein:
- CCL2, VEGFA (PMID 20116850)

Triamcinolone results in decreased activity of protein:
- NR3C2 (PMID 15362971)

Triamcinolone results in decreased susceptibility to protein modified form:
- POMC (PMID 7788158)

Interactions in context:
- Triamcinolone inhibits the reaction [ABCG2 protein affects the transport of 2-amino-1-methyl-6-phenylimidazo(4,5-b)pyridine] (PMID 15365089)
- [Triamcinolone co-treated with Rosiglitazone co-treated with 1-Methyl-3-isobutylxanthine co-treated with INS protein] results in increased expression of and results in increased secretion of ADIPOQ protein (PMID 29782964)
- Triamcinolone binds to and results in increased activity of AR protein mutant form (PMID 11956172)
- [Triamcinolone co-treated with Rosiglitazone co-treated with 1-Methyl-3-isobutylxanthine co-treated with INS protein] results in increased expression of FABP4 protein (PMID 29782964)
- Triamcinolone results in increased expression of and results in increased activity of HPGD protein (PMID 15680906)
- NR3C1 protein alternative form inhibits the reaction [Triamcinolone results in increased activity of NR3C1 protein alternative form] (PMID 15755863)
- Triamcinolone binds to and results in increased activity of NR3C1 protein (PMID 11956172)
- Triamcinolone binds to and results in increased activity of PGR protein (PMID 25752796)

Effects on cell and tissue processes:
- [Triamcinolone co-treated with Rosiglitazone co-treated with 1-Methyl-3-isobutylxanthine co-treated with INS protein] results in increased positive regulation of fat cell differentiation, in Subcutaneous Fat, Stem Cells, Cells, Cultured (PMID 29782964)
- Mifepristone inhibits the reaction [[Triamcinolone co-treated with Rosiglitazone co-treated with 1-Methyl-3-isobutylxanthine co-treated with INS protein] results in increased positive regulation of lipid storage], in Subcutaneous Fat, Stem Cells, Cells, Cultured (PMID 29782964)
- [Triamcinolone co-treated with Rosiglitazone co-treated with 1-Methyl-3-isobutylxanthine co-treated with INS protein] results in increased positive regulation of lipid storage, in Subcutaneous Fat, Stem Cells, Cells, Cultured (PMID 29782964)
